Possible Homo sapiens genes, matched automatically to the figure's text: AKT3, CREB3L1, CREB3L2, AKT2, CREB5, CREB3L3, GAD1, ETNK1, CREM, MAN2C1, CREB3L4, ATF1, ATF2, MAP2K2, MAP2K1, CREB1, CREB3, AKT1

Caption: Schematic representation of the zif 268 pathway in spinal cord neurons. Activation of receptor tyrosine kinase by GDNF activates the MEK/ERK pathway leading to phosphorylation of the transcription factor CREB, which translocates to the nucleus and promotes the expression of zif 268. Acting as a transcription factor, zif 268 regulates the expression of late response genes, such as glutamic acid decarboxylase (GAD), synapsins and neurofilament 68.
Paper: Transgene-mediated GDNF expression enhances synaptic connectivity and GABA transmission to improve functional outcome after spinal cord contusion. Angela Koelsch, et al. J Neurochem. ;113(1):143-152. PMC3101255, Figure 8
Pathway figure: The zif 268 pathway in spinal cord neurons
